Molecular mechanism of the mTOR pathway in Vil‐Cre;Pkd2 f3/f3 mice, with or without rapamycin treatment
Rapamycin treatment dose‐dependently improves the cystic kidney in a new ADPKD mouse model via the mTORC1 and cell‐cycle‐associated CDK1/cyclin axis. Ao Li, et al. J Cell Mol Med. 2017 Aug;21(8):1619-1635. PMC5543471, Figure 8

The molecular mechanism of the mTOR pathway in Vil‐Cre;Pkd2 f3/f3 mice, with or without rapamycin treatment. Based on our study and other group finding, we deduced the molecular link between mTOR signalling changes and the polycystin‐2 dysfunction in cystogenesis. (A) The loss of PC2 impairs normal PC1 function, which may in turn disrupt PC1's inhibitory effect on the mTORC1 pathway by disturbing interactions between PC1 and the tuberous sclerosis 2 gene product (TSC2). Activated mTORC1 promotes the phosphorylation of 4E‐BP1 and eIF4E, which activates cyclin D1 gene expression. Cyclin D1 couples with CDK4/6 and phosphorylates retinoblastoma protein (RB), thereby releasing (E2F), which promotes the expression of the other cell‐cycle‐associated cyclins (A, B and E) and CDK1, eventually leading to increased cell proliferation. (B) Rapamycin treatment suppressed all of the mTORC1 downstream factors, including cyclins D1, A, B, E and CDK1, thereby arresting aberrant cell proliferation.

Automatic matches of the figure's words to Homo sapiens gene names (unchecked): CDK2, ELL, CDK1
